PPP1R3C (Homo sapiens): relations recorded in PhosphoSitePlus

PPP1R3C has its phosphorylation controlled by PRKAA1 [PMID 19171932, 22424773, 22617229, 24719451, 25850435, 27251275].